mks1 (ZFIN:ZDB-GENE-030131-3813)
GO-CAM causal activity model. Organism: Danio rerio.

Annotated activities:
- mks1 acts causally upstream of or within dorsal convergence [mutant phenotype: PMID 18327255]
- mks1 has no recorded molecular function [no data found: GO_REF:0000015]